Target family: Opsin/rhodopsin kinases
Class: enzyme

Members:
- G protein-coupled receptor kinase 1: GRK1 (G protein-coupled receptor kinase 1)
- G protein-coupled receptor kinase 7: GRK7 (G protein-coupled receptor kinase 7)